Schematic presentation of the kynurenine pathway
The Impact of Clinical Variables and Dialysis Modality on Kynurenine Pathway Enzymes Expression. Izabela Zakrocka, et al. Int J Mol Sci. 2026 Feb;27(3). PMC12898430, F1

Schematic presentation of the kynurenine pathway. Abbreviations: 3-OHKYN, 3-hydroxykynurenine; AA, anthranilic acid; IDO, indoleamine-2,3-dioxygenase; KAT, kynurenine aminotransferase; KMO, kynurenine-3-monooxygenase; KYN, kynurenine; KYNA, kynurenic acid; NAD, nicotinamide adenine dinucloeotide; TDO, tryptophan 2,3-dioxygenase; Trp, tryptophan; XA, xanthurenic acid. Created in BioRender.com. Zakrocka, I. (2026) https://BioRender.com/kq81jto (accessed on 20 January 2026)
